HNRNPLP2 (Homo sapiens): relations recorded in Comparative Toxicogenomics Database

HNRNPLP2 is affected by aristolochic acid A [PMID 33212167].